Profilin-2 (gene PFN2, UniProt Q09430, BMDBP01329)

Organism: Bos taurus
Type: enzyme
General function: Involved in actin binding
Specific function: Binds to actin and affects the structure of the cytoskeleton. At high concentrations, profilin prevents the polymerization of actin, whereas it enhances it at low concentrations. By binding to PIP2, it inhibits the formation of IP3 and DG.

Associated metabolites
PIP2(16:0/16:0); PIP2(16:0/16:1(9Z)); PIP2(16:0/16:2(9Z,12Z)); PIP2(16:0/18:0); PIP2(16:0/18:1(11Z)); PIP2(16:0/18:1(9Z)); PIP2(16:0/18:2(9Z,12Z)); PIP2(16:0/20:1(11Z)); PIP2(16:0/20:2(11Z,14Z)); PIP2(16:0/20:3(5Z,8Z,11Z)); PIP2(16:0/20:3(8Z,11Z,14Z)); PIP2(16:0/20:4(5Z,8Z,11Z,14Z)); PIP2(16:0/20:4(8Z,11Z,14Z,17Z)); PIP2(16:0/22:2(13Z,16Z)); PIP2(16:0/22:3(10Z,13Z,16Z)); PIP2(16:0/22:4(10Z,13Z,16Z,19Z)); PIP2(16:0/22:4(7Z,10Z,13Z,16Z)); PIP2(16:0/22:5(4Z,7Z,10Z,13Z,16Z)); PIP2(16:0/22:5(7Z,10Z,13Z,16Z,19Z)); PIP2(16:1(9Z)/16:0); PIP2(16:1(9Z)/16:1(9Z)); PIP2(16:1(9Z)/18:0); PIP2(16:1(9Z)/18:1(11Z)); PIP2(16:1(9Z)/18:1(9Z)); PIP2(16:2(9Z,12Z)/16:0); PIP2(16:2(9Z,12Z)/18:0); PIP2(16:2(9Z,12Z)/22:3(10Z,13Z,16Z)); PIP2(18:0/16:0); PIP2(18:0/16:1(9Z)); PIP2(18:0/16:2(9Z,12Z)); PIP2(18:0/18:1(11Z)); PIP2(18:0/18:1(9Z)); PIP2(18:0/18:2(9Z,12Z)); PIP2(18:0/18:3(6Z,9Z,12Z)); PIP2(18:0/18:3(9Z,12Z,15Z)); PIP2(18:0/20:2(11Z,14Z)); PIP2(18:0/20:3(5Z,8Z,11Z)); PIP2(18:0/20:3(8Z,11Z,14Z)); PIP2(18:0/20:4(5Z,8Z,11Z,14Z)); PIP2(18:0/20:4(8Z,11Z,14Z,17Z)); PIP2(18:1(11Z)/16:0); PIP2(18:1(11Z)/16:1(9Z)); PIP2(18:1(11Z)/18:0); PIP2(18:1(11Z)/18:1(11Z)); PIP2(18:1(11Z)/18:1(9Z)); PIP2(18:1(11Z)/18:2(9Z,12Z)); PIP2(18:1(11Z)/18:3(6Z,9Z,12Z)); PIP2(18:1(11Z)/18:3(9Z,12Z,15Z)); PIP2(18:1(11Z)/20:1(11Z)); PIP2(18:1(11Z)/20:3(5Z,8Z,11Z)); PIP2(18:1(11Z)/20:3(8Z,11Z,14Z)); PIP2(18:1(11Z)/20:4(5Z,8Z,11Z,14Z)); PIP2(18:1(11Z)/20:4(8Z,11Z,14Z,17Z)); PIP2(18:1(9Z)/16:0); PIP2(18:1(9Z)/16:1(9Z)); PIP2(18:1(9Z)/18:0); PIP2(18:1(9Z)/18:1(11Z)); PIP2(18:1(9Z)/18:1(9Z)); PIP2(18:1(9Z)/18:2(9Z,12Z)); PIP2(18:1(9Z)/18:3(6Z,9Z,12Z)); PIP2(18:1(9Z)/18:3(9Z,12Z,15Z)); PIP2(18:1(9Z)/20:1(11Z)); PIP2(18:1(9Z)/20:3(5Z,8Z,11Z)); PIP2(18:1(9Z)/20:3(8Z,11Z,14Z)); PIP2(18:1(9Z)/20:4(5Z,8Z,11Z,14Z)); PIP2(18:1(9Z)/20:4(8Z,11Z,14Z,17Z)); PIP2(18:2(9Z,12Z)/16:0); PIP2(18:2(9Z,12Z)/18:0); PIP2(18:2(9Z,12Z)/18:1(11Z)); PIP2(18:2(9Z,12Z)/18:1(9Z)); PIP2(18:2(9Z,12Z)/18:2(9Z,12Z)); PIP2(18:2(9Z,12Z)/20:0); PIP2(18:2(9Z,12Z)/20:1(11Z)); PIP2(18:2(9Z,12Z)/20:2(11Z,14Z)); PIP2(18:2(9Z,12Z)/20:3(5Z,8Z,11Z)); PIP2(18:2(9Z,12Z)/20:3(8Z,11Z,14Z)); PIP2(18:3(6Z,9Z,12Z)/18:0); PIP2(18:3(6Z,9Z,12Z)/18:1(11Z)); PIP2(18:3(6Z,9Z,12Z)/18:1(9Z)); PIP2(18:3(9Z,12Z,15Z)/18:0); PIP2(18:3(9Z,12Z,15Z)/18:1(11Z)); PIP2(18:3(9Z,12Z,15Z)/18:1(9Z)); PIP2(20:0/18:2(9Z,12Z)); PIP2(20:1(11Z)/16:0); PIP2(20:1(11Z)/18:1(11Z)); PIP2(20:1(11Z)/18:1(9Z)); PIP2(20:1(11Z)/18:2(9Z,12Z)); PIP2(20:2(11Z,14Z)/16:0); PIP2(20:2(11Z,14Z)/18:0); PIP2(20:2(11Z,14Z)/18:2(9Z,12Z)); PIP2(20:3(5Z,8Z,11Z)/16:0); PIP2(20:3(5Z,8Z,11Z)/18:0); PIP2(20:3(5Z,8Z,11Z)/18:1(11Z)); PIP2(20:3(5Z,8Z,11Z)/18:1(9Z)); PIP2(20:3(5Z,8Z,11Z)/18:2(9Z,12Z)); PIP2(20:3(8Z,11Z,14Z)/16:0); PIP2(20:3(8Z,11Z,14Z)/18:0); PIP2(20:3(8Z,11Z,14Z)/18:1(11Z)); PIP2(20:3(8Z,11Z,14Z)/18:1(9Z)); PIP2(20:3(8Z,11Z,14Z)/18:2(9Z,12Z)); PIP2(20:4(5Z,8Z,11Z,14Z)/16:0); PIP2(20:4(5Z,8Z,11Z,14Z)/18:0); PIP2(20:4(5Z,8Z,11Z,14Z)/18:1(11Z)); PIP2(20:4(5Z,8Z,11Z,14Z)/18:1(9Z)); PIP2(20:4(8Z,11Z,14Z,17Z)/16:0); PIP2(20:4(8Z,11Z,14Z,17Z)/18:0); PIP2(20:4(8Z,11Z,14Z,17Z)/18:1(11Z)); PIP2(20:4(8Z,11Z,14Z,17Z)/18:1(9Z)); PIP2(22:2(13Z,16Z)/16:0); PIP2(22:3(10Z,13Z,16Z)/16:0); PIP2(22:3(10Z,13Z,16Z)/16:2(9Z,12Z)); PIP2(22:4(10Z,13Z,16Z,19Z)/16:0); PIP2(22:4(7Z,10Z,13Z,16Z)/16:0); PIP2(22:5(4Z,7Z,10Z,13Z,16Z)/16:0); PIP2(22:5(7Z,10Z,13Z,16Z,19Z)/16:0)